N-acetylneuraminate degradation in Streptococcus pyogenes serotype M2 (strain MGAS10270)

Class: Amino-sugar metabolism

Sub-pathway: D-fructose 6-phosphate from N-acetylneuraminate
Step 3 of 5: N-acetylmannosamine-6-phosphate 2-epimerase, gene nanE (MGAS10270_Spy0211), UniProt Q1JIP7, EC 5.1.3.9
  an N-acyl-D-mannosamine 6-phosphate => an N-acyl-D-glucosamine 6-phosphate [RHEA:23932]
  aldehydo-N-acetyl-D-mannosamine 6-phosphate => N-acetyl-D-glucosamine 6-phosphate [RHEA:25257]
  Function: Epimerase involved in the degradation of sialic acid. Converts N-acetylmannosamine-6-phosphate (ManNAc-6-P) to N-acetylglucosamine-6-phosphate (GlcNAc-6-P).
  Evidence for the pathway: by sequence model
